Zfp326 (MGI:MGI:1927246)
Organism: Mus musculus
Type: Gene Ontology causal activity model

Annotated activities:
- Zfp326 has DNA binding [PMID 9809746]
- Zfp326 acts causally upstream of or within positive regulation of DNA-templated transcription [PMID 10798446]
- Zfp326 has zinc ion binding [PMID 9809746]
Other statements:
- Zfp326 (located in nuclear matrix (part of fibroblast)) [PMID 9809746]
- Zfp326 (located in nucleus (part of fibroblast)) [PMID 9809746]